Organism: Bos taurus
Type: enzyme
General function: Amino acid transport and metabolism

Associated metabolites
Pyridoxal 5'-phosphate

Protein: DDC protein (gene DDC, UniProt A5PJV5, BMDBP01374)